A compound

## Properties
- Formula: C9H7NO4
- Exact mass: 193.0375
- Mol weight: 193.16

## Reactions
- L-Dopachrome <=> this compound (R03673, EC 5.3.3.12)
- 2 this compound + Oxygen <=> 2 5,6-Indolequinone-2-carboxylic acid + 2 H2O (R08965, EC 1.14.18.-)

## Pathways
- Tyrosine metabolism (map00350)
- Metabolic pathways (map01100)

Name of this compound: 5,6-Dihydroxyindole-2-carboxylate
KEGG compound C04185
Also called: DHICA

## Cross-references
- PubChem: 6861
- ChEBI: 2003
- J-GLOBAL: J227.456F
